Simplified scheme depicting the basic signaling pathways defined in ischemic preconditioning in mammals
MECHANISMS OF NEUROPROTECTION DURING ISCHEMIC PRECONDITIONING: LESSONS FROM ANOXIC TOLERANCE. Miguel A. Perez-Pinzon. Comp Biochem Physiol A Mol Integr Physiol. ;147(2):291-299. PMC2743109, F2

Simplified scheme depicting the basic signaling pathways defined in ischemic preconditioning in mammals. Triggering pathways include activation of the NMDA and adenosine A1 receptors which in turn are involved in activating the epsilon isoform of protein kinase C. This pathway is known to protect mammalian neurons from excitotoxicity and against mitochondrial dysfunction.

Text mining of the figure suggests these Homo sapiens genes: CASP1, CASP7, CASP10, CASP14, CASP5, CAT, CASP9, CASP8, CASP12, CASP2, CASP4, CASP6, CASP3
